hsa-miR-5739
Homo sapiens, miRTarBase

Content: experimentally tested microRNA to target interactions; genes are those of the organism named

Weak evidence from HITS-CLIP, PMID 23313552 (1):
- CTNNBIP1 (catenin beta interacting protein 1)

Weak evidence from HITS-CLIP, PMID 23824327 (5):
- ARL5C (ARF like GTPase 5C)
- ATP6V0E1 (ATPase H+ transporting V0 subunit e1)
- PLXDC1 (plexin domain containing 1)
- PNPLA4 (patatin like domain 4, phospholipase and triacylglycerol lipase)
- SCARB1 (scavenger receptor class B member 1)

Weak evidence from PAR-CLIP, PMID 20371350 (6):
RAB40C, CACNA1B, MICAL2, CDK6, FAM228A, LY6H

Weak evidence from PAR-CLIP, PMID 23446348 (2):
SPPL2A, CHIC1

Weak evidence from PAR-CLIP, PMID 23592263 (8):
- DLX6 (distal-less homeobox 6)
- CD207 (CD207 molecule)
- ILRUN (inflammation and lipid regulator with UBA-like and NBR1-like domains)
- BKGD (beta-keto-L-gulonate decarboxylase)
- NFIC (nuclear factor I C)
- GP5 (glycoprotein V platelet)
- EPS15L1 (epidermal growth factor receptor pathway substrate 15 like 1)
- TNRC6A (trinucleotide repeat containing adaptor 6A)

Weak evidence from PAR-CLIP, PMID 24398324 (1):
NEURL1B

Weak evidence from PAR-CLIP, PMID 26701625 (1):
- COL1A1 (collagen type I alpha 1 chain)

Weak evidence from PAR-CLIP, PMID 27292025 (1):
- GPR173 (G protein-coupled receptor 173)
